Data on one enzyme class from the literature (BRENDA)

Natural substrates and products:
- 25S/28S rRNA of Homo sapiens contains a single m1A methylation in the helix 25.1. Human enzyme NML is able to methylate yeast 25S rRNA in vivo, cf. Ec 2.1.1.287; Homo sapiens [Sharma 2018]
- S-adenosyl-L-methionine + adenine1322 in 28S rRNA -> S-adenosyl-L-homocysteine + N1-methyladenine1322 in 28S rRNA; Homo sapiens [Sharma 2018]

Cofactors:
- S-adenosyl-L-methionine; Homo sapiens [Sharma 2018]

Function:
- evolution (the N1-methyladenosine in helix 25.1 of 25/28S rRNA seems to be highly conserved); Homo sapiens [Sharma 2018]
- malfunction (siRNA-mediated depletion of NML is highly efficient at mRNA level, impact of an NML knockdown on m1A1322 methylation in HCT-116 cells. Depletion of NML leads to abnormal and altered nucleolar morphology); Homo sapiens [Sharma 2018]
- physiological function (the human nucleomethylin (NML or RRP8) fails to complement the pre-rRNA processing phenotype and the growth cold sensitivity of Saccharomyces cerevisiae DELTArrp8 mutant strain); Homo sapiens [Sharma 2018]

Localisation:
- nucleolus (NML is primarily localized in the nucleolus); Homo sapiens [Sharma 2018]
- nucleus; Homo sapiens [Sharma 2018]

Source tissue:
- HCT-116 cell; Homo sapiens [Sharma 2018]

Variants:
- siRNA-mediated depletion of NML in HCT-116 cells, impact of an NML knockdown on m1A1322 methylation in HCT-116 cells; Homo sapiens [Sharma 2018]

Cloning:
- gene rrp8, sequence comparisons and phylogenetic analysis, quantitative enzyme expression analysis, recombinant expression in Saccharomyces cereviaie Rrp8 deficient mutant strain without complementation by the human Rrp8 enzyme; Homo sapiens [Sharma 2018]

Enzyme: EC 2.1.1.B128: 28S rRNA (adenine1322-N1)-methyltransferase.
Synonyms: m1A large subunit rRNA methyltransferase, More, NML, nucleomethylin, ribosomal RNA-processing protein 8, Rrp8
Protein:
- RRP8 (O43159); Homo sapiens [Sharma 2018]
Names used:
- cf. EC 2.1.1.287; Homo sapiens [Sharma 2018]
- m1A large subunit rRNA methyltransferase; Homo sapiens [Sharma 2018]
- NML; Homo sapiens [Sharma 2018]
- nucleomethylin; Homo sapiens [Sharma 2018]
- ribosomal RNA-processing protein 8 (UniProt); Homo sapiens [Sharma 2018]
- Rrp8; Homo sapiens [Sharma 2018]

References:
[Sharma 2018] Sharma, S.; Hartmann, J.; Watzinger, P.; Klepper, A.; Peifer, C.; Koetter, P.; Lafontaine, D.; Entian, K. A single N1-methyladenosine on the large ribosomal subunit rRNA impacts locally its structure and the translation of key metabolic enzymes (2018), Sci. Rep., 8, 11904 .